MNXR150368: dihomomethionine,NADPH:oxygen oxidoreductase (N-hydroxylating, decarboxylating)

Reaction: CO2 + (E)-5-(methylsulfanyl)pentanal oxime + 2 NADP(+) + 3 H2O = 2 H(+) + L-dihomomethionine + 2 O2 + 2 NADPH
Mass and charge balanced.
Compounds:
- CO2 (MNXM13; chebi:16526), CO2, charge 0, SMILES O=C=O
- (E)-5-(methylsulfanyl)pentanal oxime (MNXM3510; chebi:134682), C6H13NOS, charge 0, SMILES CSCCCC/C=N/O
- NADP(+) (MNXM5; chebi:58349), C21H25N7O17P3, charge -3, SMILES NC(=O)C1=CC=C[N+]([C@@H]2O[C@H](COP(=O)([O-])OP(=O)([O-])OC[C@H]3O[C@@H](N4C=NC5=C4N=CN=C5N)[C@H](OP(=O)([O-])[O-])[C@@H]3O)[C@@H](O)[C@H]2O)=C1
- H2O (WATER; mnx:WATER), H2O, charge 0, SMILES [H]O[H]
- H(+) (MNXM1; mnx:PROTON), H, charge 1, SMILES [H+]
- L-dihomomethionine (MNXM730703; chebi:134632), C7H15NO2S, charge 0, SMILES CSCCCC[C@H]([NH3+])C(=O)[O-]
- O2 (MNXM735438; chebi:15379), O2, charge 0, SMILES O=O
- NADPH (MNXM738702; chebi:57783), C21H26N7O17P3, charge -4, SMILES NC(=O)C1=CN([C@@H]2O[C@H](COP(=O)([O-])OP(=O)([O-])OC[C@H]3O[C@@H](N4C=NC5=C4N=CN=C5N)[C@H](OP(=O)([O-])[O-])[C@@H]3O)[C@@H](O)[C@H]2O)C=CC1
EC numbers: 1.14.13.-

The same reaction in each source database:
- ModelSEED rxn13986 (dihomomethionine,NADPH:oxygen oxidoreductase (N-hydroxylating, decarboxylating); R08670; dihomomethionine,NADPH:oxygen oxidoreductase (N-hydroxylating,decarboxylating)): 2 NADPH + 2 O2 + 2 H+ + Dihomomethionine = 3 H2O + 2 NADP + CO2 + 5-Methylthiopentanaldoxime
- ModelSEED rxn27031 (RXNQT-4309.r; dihomomethionine,NADPH:oxygen oxidoreductase (N-hydroxylating, decarboxylating); dihomomethionine,NADPH:oxygen oxidoreductase (N-hydroxylating,decarboxylating)): 2 NADPH + 2 O2 + 2 H+ + Dihomomethionine = 3 H2O + 2 NADP + CO2 + 5-Methylthiopentanaldoxime
